MNXR200685: N-hydroxyguanidine:proton antiport

Reaction: 2 PMF [side 1] + N-hydroxyguanidine [side 2] = 2 PMF [side 2] + N-hydroxyguanidine [side 1]
Mass and charge balanced. Transport between compartments.
Compounds:
- PMF (MNXM01; mnx:PMF), H, charge 1, SMILES [H+]
- N-hydroxyguanidine (MNXM1370631; chebi:194307), CH6N3O, charge 1, SMILES [H]ON([H])C(N([H])[H])=[N+]([H])[H]

The same reaction in each source database:
- MetaCyc TRANS-RXN-1541 (N-hydroxyguanidine:proton antiport): N-hydroxyguanidinium [inside] + 2 H+ [outside] => N-hydroxyguanidinium [outside] + 2 H+ [inside]
